NagR regulon
Lactobacillus salivarius subsp. salivarius UCC118, RegPrecise 3

Biological process: N-acetylglucosamine utilization
Effector: N-acetylglucosamine-6-phosphate
Regulator family: GntR/Others
Regulator locus tag: LSL_1263
Regulog: NagR - Lactobacillaceae
Regulator type: Transcription factor
Size: 3 genes in 3 operons
Method: comparative genomics reconstruction; positions are relative to the first gene's start codon

Regulated operons:
- glmS. Site: ATCAAGGTCTATACCAATTT at -58 (score 5.1). Genes: glmS (LSL_1627): Glucosamine--fructose-6-phosphate aminotransferase [isomerizing] (EC 2.6.1.16).
- nagB. Sites: TAAATGGTATAGACCATGAA at -92 (score 5.2); TAATTGGTATAGACCAAAAC at -39 (score 5.5). Genes: nagB (LSL_1465): Glucosamine-6-phosphate deaminase (EC 3.5.99.6).
- nagA. Sites: GTTTTGGTCTATACCAATTA at -146 (score 5.5); TTCATGGTCTATACCATTTA at -93 (score 5.2). Genes: nagA (LSL_1466): N-acetylglucosamine-6-phosphate deacetylase (EC 3.5.1.25).
